2,4,5-Trimethoxyamphetamine
KEGG compound C22746
Also called: 2,4,5-Trimethoxy-alpha-methylphenethylamine

## Properties
  Formula: C12H19NO3
  Exact mass: 225.1365
  Mol weight: 225.28

## Classification
  Narcotics and psychotropics in Japan [br08308.html] > Narcotics by Cabinet Order Article 1 (163 substances)

## Cross-references
  CAS: 1083-09-6
  PubChem: 497620101
